Thyroxine (T4) in neuronal tissue, Decreased leads to Hippocampal gene expression, Altered
Key event relationship 746, AOP-Wiki
Upstream event: Thyroxine (T4) in neuronal tissue, Decreased
Downstream event: Hippocampal gene expression, Altered

Taxa (evidence): rat (moderate), mouse (moderate)
Life stages: During brain development (high)
Sex: Male (high), Female (high)

Part of:
- Upregulation of Thyroid Hormone Catabolism via Activation of Hepatic Nuclear Receptors, and Subsequent Adverse Neurodevelopmental Outcomes in Mammals (AOP 8)
- Inhibition of Thyroperoxidase and Subsequent Adverse Neurodevelopmental Outcomes in Mammals (AOP 42)
- Sodium Iodide Symporter (NIS) Inhibition and Subsequent Adverse Neurodevelopmental Outcomes in Mammals (AOP 134)
- AhR activation in the liver leading to Subsequent Adverse Neurodevelopmental Outcomes in Mammals (AOP 458)
- AhR activation in the thyroid leading to Subsequent Adverse Neurodevelopmental Outcomes in Mammals (AOP 459)

Description:
Many cellular and biochemical effects of thyroid hormones (TH) are mediated through regulation of gene expression (Oppenheimer, 1983; Bernal, 2007). Thyroxine (T4) is transferred from the serum to the brain (see KER: Thyroxine (T4) in Serum, Decreased leads to Thyroxine (T4) in Neuronal Tissue, Decreased), where it converted to triiodothyronine (T3), the level of which is highly controlled by deiodinases. T3 binds to thyroid receptors (TR) in the nucleus of neuronal and glial cells to control gene expression. It is generally accepted that the modulation of TR gene expression in the hippocampus, or any other brain region, must therefore depend on the presence of hormone in these tissues.

Weight of evidence:
The weight of evidence is moderate for TH concentrations affecting gene expression in the developing brain is (Oppenheimer and Schwartz, 1997; Oppenheimer, 1983; Bernal, 2007; Morte et al., 2010a; 2010b; Williams, 2008). Direct measurement of TH in brain tissue, and in hippocampus in particular, has shown correlations with gene expression. Therefore, it is assumed that reductions in TH-responsive genes in the hippocampus stem from reduced availability of hormone in the brain from the serum. However, studies in which there are simultaneous assessments of hippocampal concentrations of thyroid hormone and hippocampal gene expression is limited.

Biological plausibility:
The biological relationship between these two KEs is strong. It is a generally accepted fact that TH produce their actions on brain development by binding to nuclear receptors to affect gene transcription. See KER (1387): "T4 in serum, Decreased leads (non-adjacently) to Hippocampal gene expression, Altered" for more information on TR regulated genes. As the primary means whereby TH promotes its action is by binding to TR in brain, TH must be present in brain to affect this action. Circulating levels of T4 represent the primary source of T4 in the brain, which is then converted to the active hormone T3 by deiodinases within neuronal tissue.

Empirical evidence:
The empirical support for this KER is moderate. Many in vitro studies have demonstrated a relationship between hormone concentraionsTH and the induction of gene expression in brain cells, including hippocampal neurons in culture (Gil-Ibanez et al., 2015; Morte et al., 2010b). However, there are a limited number of studies investigating TH concentrations in the hippocampus and hippocampal gene expression. This is the case because thyroid hormone is difficult to measure in hippocampus and TH-induced gene expression changes can be subtle. We are aware of only four in vivo studies in which both thyroid hormones in the brain and gene expression in brain were simultaneously measured (Bastian et al., 2012; 2014; Hernandez et al., 2010; Sharlin et al., 2008). Only two of these reports, stemming from the same laboratory, specifically assessed thyroid hormone and gene expression in hippocampus. In these studies, Bastian et al., (2012; 2014) measured decrements in hippocampal T3 using RIA and correlated these reductions with alterations in the expression of myelin associated genes (Mbp, Plp), the neurotrophin, Ngf, the calcium binding protein Parv, a TH-dependent transcription factor, Hr, and Agt.
Temporal Evidence: The temporal nature of this KER on TH dependent gene regulation is developmental (Seed et al., 2005). The impact of brain TH concentrations on regulation of TR regulated genes is age-dependent for a number of genes critical for normal hippocampal development. It is widely accepted that different genes are altered dependent upon the window of exposure in the fetal, neonatal or adult brain (c.f., Pathak et al, 2011; Mohan et al., 2012; Quignodon et al., 2004; Williams, 2008). Thyroid hormone supplementation has been shown to reverse some of the effects on gene expression (Mohan et al., 2012; Liu et al., 2010; Pathak et al., 2011).
Dose-Response Evidence: Dose-response data exists but is limited to a small number of studies and a small number of genes (Bastian et al., 2012; 2014; Sharlin et al., 2008).

Uncertainties and inconsistencies:
There are no inconsistencies in this KER, but there are uncertainties. Uncertainties remain in the relationship of neuronal TH concentrations and gene expression in the brain because of the lack of studies simultaneously examining brain hormone and gene expression in the same study. This stems from the technological challenges associated with measuring brain hormone and the sometimes-subtle changes in brain gene expression induced by manipulations of the thyroid system. In addition, there are also some physiological actions of T4 that are mediated non-genomically at the cell membrane (Davis et al., 2016). However, the exact role for the non-genomic effects is not well accepted or understood (Galton, 2017).

Response-response relationship:
There is only one study available to date that provides empirical data on both TH concentrations and measures of gene expression changes in brain. O'Shaughnessy et al (2018) demostrates dose-response relationships between brain T4 and T3 concentrations and changes in a variety of genes (e.g., Parv, Col11a2, Hr, Ngf) that were "statistically significant at doses that decreased brain t4 and/or T3". There was no quantitation of this relationship reported.

Taxonomic applicability:
Most of the data available has come from rodent models. The evolutionary conservation of thyroid receptors (Holzer et al., 2017) coupled with their role in TR regulated gene transcription in neurodevelopment, suggests that this KER may also be applicable to other species (see text above).

References:
Bastian TW, Anderson JA, Fretham SJ, Prohaska JR, Georgieff MK, Anderson GW (2012), Fetal and neonatal iron deficiency reduces thyroid hormone-responsive gene mRNA levels in the neonatal rat hippocampus and cerebral cortex. Endocrinology 153:5668-5680.
Bastian TW, Prohaska JR, Georgieff MK, Anderson GW (2014) Fetal and neonatal iron deficiency exacerbates mild thyroid hormone insufficiency effects on male thyroid hormone levels and brain thyroid hormone-responsive gene expression. Endocrinology 155:1157-1167.
Bernal J (2007) Thyroid hormone receptors in brain development and function. Nat Clin Pract Endocrinol Metab 3:249-259.
Davis, P.J., Goglia, F., Leonard, J.L., 2016. Nongenomic actions of thyroid hormone. Nat. Rev. Endocrinol. 12, 111-121.
Galton VA. The ups and downs of the thyroxine pro-hormone hypothesis. Mol Cell Endocrinol. 2017 Jan 24. pii: S0303-7207(17)30042-4. doi: 10.1016/j.mce.2017.01.029.
Gil-Ibañez P, García-García F, Dopazo J, Bernal J, Morte B. Global Transcriptome Analysis of Primary Cerebrocortical Cells: Identification of Genes Regulated by Triiodothyronine in Specific Cell Types. Cereb Cortex. 2017 Jan 1;27(1):706-717.
Hernandez A, Quignodon L, Martinez ME, Flamant F, St Germain DL (2010), Type 3 deiodinase deficiency causes spatial and temporal alterations in brain T3 signaling that are dissociated from serum thyroid hormone levels. Endocrinology 151:5550-5558.
Holzer G, Roux N, Laudet V. Evolution of ligands, receptors and metabolizing enzymes of thyroid signaling. Mol Cell Endocrinol. 2017 Mar 22. pii: S0303-7207(17)30191-0. doi: 10.1016/j.mce.2017.03.021.
Liu D, Teng W, Shan Z, Yu X, Gao Y, Wang S, Fan C, Wang H, Zhang H. The effect of maternal subclinical hypothyroidism during pregnancy on brain development in rat offspring. Thyroid. 2010 Aug;20(8):909-15.
Mohan V, Sinha RA, Pathak A, Rastogi L, Kumar P, Pal A, Godbole MM (2012) Maternal thyroid hormone deficiency affects the fetal neocorticogenesis by reducing the proliferating pool, rate of neurogenesis and indirect neurogenesis. Exp Neurol 237:477-488.
Morte B, Diez D, Auso E, Belinchon MM, Gil-Ibanez P, Grijota-Martinez C, Navarro D, de Escobar GM, Berbel P, Bernal J (2010a) Thyroid hormone regulation of gene expression in the developing rat fetal cerebral cortex: prominent role of the Ca2+/calmodulin-dependent protein kinase IV pathway. Endocrinology 151:810-820.
Morte B, Ceballos A, Diez D, Grijota-Martínez C, Dumitrescu AM, Di Cosmo C, Galton VA, Refetoff S, Bernal J. (2010b) Thyroid hormone-regulated mouse cerebral cortex genes are differentially dependent on the source of the hormone: a study in monocarboxylate transporter-8- and deiodinase-2-deficient mice. Endocrinology. 2010 May;151(5):2381-7
Oppenheimer, J. (1983). The nuclear-receptor-triiodothyronine complex: Relationship to thyroid hormone distribution, metabolism, and biological action. Molecular Basis of Thyroid Hormone Action. J. O. a. H. Samuels. New York, Academic Press: 1-34.
Oppenheimer, J. H. and H. L. Schwartz (1997). "Molecular basis of thyroid hormone-dependent brain development." Endocr Rev 18(4): 462-75.
O'Shaughnessy KL, Wood, C, Ford RL, Kosian, PA, Hotchkiss, MG, Degitz SJ, Gilbert ME. Thyroid hormone disruption in the fetal and neonatal rat: Predictive hormone measures and bioindicators of hormone action in the developing cortex. Toxicol Sci. 2018 Aug 6. doi: 10.1093/toxsci/kfy190. [Epub ahead of print]
Pathak A, Sinha RA, Mohan V, Mitra K, Godbole MM. 2011. Maternal thyroid hormone before the onset of fetal thyroid function regulates reelin and downstream signaling cascade affecting neocortical neuronal migration. Cerebral cortex. 21:11-21.
Quignodon L, Legrand C, Allioli N, Guadano-Ferraz A, Bernal J, Samarut J, Flamant F (2004) Thyroid hormone signaling is highly heterogeneous during pre- and postnatal brain development. J Mol Endocrinol 33:467-476.
Seed J, Carney EW, Corley RA, Crofton KM, DeSesso JM, Foster PM, Kavlock R, Kimmel G, Klaunig J, Meek ME, Preston RJ, Slikker W Jr, Tabacova S, Williams GM, Wiltse J, Zoeller RT, Fenner-Crisp P, Patton DE. Overview: Using mode of action and life stage information to evaluate the human relevance of animal toxicity data. Crit Rev Toxicol. 2005 35:664-72.
Sharlin DS, Tighe D, Gilbert ME, Zoeller RT (2008) The balance between oligodendrocyte and astrocyte production in major white matter tracts is linearly related to serum total thyroxine. Endocrinology 149:2527-2536.
Williams GR (2008), Neurodevelopmental and neurophysiological actions of thyroid hormone. J Neuroendocrinol. 2008 Jun;20(6):784-94